A human signalling or metabolic network element (an asterisk marks a variant)

## Definition
GBF1 -> ARF1 == (KDELR+TMED2+TMED10) == (COPI+TMED4/9+TMED1/3/5/6/7)

## Steps
Step 1: GBF1 activates ARF1.
Step 2: ARF1 forms a complex with (KDELR+TMED2+TMED10) ((KDELR1, KDELR2, KDELR3)+TMED2+TMED10).
Step 3: (KDELR+TMED2+TMED10) forms a complex with (COPI+TMED4/9+TMED1/3/5/6/7) ((COPA+COPB2+COPE+COPB1+ARCN1+(COPG1, COPG2)+(COPZ1, COPZ2))+(TMED4, TMED9)+(TMED1, TMED3, TMED5, TMED6, TMED7)).

## Genes
* GBF1; golgi brefeldin A resistant guanine nucleotide exchange factor 1 (GeneID 8729)
* ARF1; ADP ribosylation factor 1 (GeneID 375)
* KDELR1; KDEL endoplasmic reticulum protein retention receptor 1 (GeneID 10945)
* KDELR2; KDEL endoplasmic reticulum protein retention receptor 2 (GeneID 11014)
* KDELR3; KDEL endoplasmic reticulum protein retention receptor 3 (GeneID 11015)
* TMED2; transmembrane p24 trafficking protein 2 (GeneID 10959)
* TMED10; transmembrane p24 trafficking protein 10 (GeneID 10972)
* COPA; COPI coat complex subunit alpha (GeneID 1314)
* COPB2; COPI coat complex subunit beta 2 (GeneID 9276)
* COPE; COPI coat complex subunit epsilon (GeneID 11316)
* COPB1; COPI coat complex subunit beta 1 (GeneID 1315)
* ARCN1; archain 1 (GeneID 372)
* COPG1; COPI coat complex subunit gamma 1 (GeneID 22820)
* COPG2; COPI coat complex subunit gamma 2 (GeneID 26958)
* COPZ1; COPI coat complex subunit zeta 1 (GeneID 22818)
* COPZ2; COPI coat complex subunit zeta 2 (GeneID 51226)
* TMED4; transmembrane p24 trafficking protein 4 (GeneID 222068)
* TMED9; transmembrane p24 trafficking protein 9 (GeneID 54732)
* TMED1; transmembrane p24 trafficking protein 1 (GeneID 11018)
* TMED3; transmembrane p24 trafficking protein 3 (GeneID 23423)
* TMED5; transmembrane p24 trafficking protein 5 (GeneID 50999)
* TMED6; transmembrane p24 trafficking protein 6 (GeneID 146456)
* TMED7; transmembrane p24 trafficking protein 7 (GeneID 51014)

The network described above: COPI vesicle formation
KEGG network element N01293, Homo sapiens
Type: Reference

## Network maps
* Pathogenic Escherichia coli (nt06180)

## References
* Pastor-Cantizano N et al. p24 family proteins: key players in the regulation of trafficking along the secretory pathway. Protoplasma 253:967-85 (2016) doi:10.1007/s00709-015-0858-6
* Strating JR and Martens GJ. The p24 family and selective transport processes at the ER-Golgi interface. Biol Cell 101:495-509 (2009) doi:10.1042/BC20080233
* Beck R et al. The COPI system: molecular mechanisms and function. FEBS Lett 583:2701-9 (2009) doi:10.1016/j.febslet.2009.07.032
